Drug: Dothiepin hydrochloride (USAN)
KEGG drug D01546
Also called: Dosulepin hydrochloride (JAN); Prothiaden (TN)

[Properties]
  Formula: C19H21NS. HCl
  Exact mass: 331.1161
  Mol weight: 331.90

[Efficacy]
  Antidepressant

[Targets]
  SLC6A4 (HTT)
  SLC6A2 (NAT1)

[Pathways of the targets]
  Synaptic vesicle cycle (hsa04721)
  Serotonergic synapse (hsa04726)

[Metabolism]
  Enzyme: CYP2D6

[Class]
  Neuropsychiatric agent
  DG01730  Non-selective monoamine reuptake inhibitor
  DG01728  Tricyclic antidepressant
  Metabolizing enzyme substrate
  DG01644  CYP2D6 substrate

[Classification]
  Anatomical Therapeutic Chemical (ATC) classification > N NERVOUS SYSTEM > N06 PSYCHOANALEPTICS > N06A ANTIDEPRESSANTS > N06AA Non-selective monoamine reuptake inhibitors > N06AA16 Dosulepin
  Therapeutic category of drugs in Japan > 1  Agents affecting nervous system and sensory organs > 11  Agents affecting central nervous system > 117  Psychotropics > 1179  Others
  Drug groups > Neuropsychiatric agent > DG01730  Non-selective monoamine reuptake inhibitor > DG00940  Dosulepin
  Drug groups > Neuropsychiatric agent > DG01728  Tricyclic antidepressant > DG00940  Dosulepin
  Drug groups > Metabolizing enzyme substrate > DG01644  CYP2D6 substrate > DG00940  Dosulepin
  Drug classes > Neuropsychiatric agent > DG01730  Non-selective monoamine reuptake inhibitor
  Target-based classification of drugs > Transporters > Solute carrier family > SLC6 > SLC6A2 (NAT1)
  Target-based classification of drugs > Transporters > Solute carrier family > SLC6 > SLC6A4 (HTT)
  Drug metabolizing enzymes and transporters [br08309.html] > Drug metabolizing enzymes

[Comment]
  Therapeutic category: 1179
  ATC code: N06AA16
  Chemical structure group: DG00940

[Cross-references]
  CAS: 897-15-4
  PubChem: 7848609
  ChEBI: 31519
  LigandBox: D01546
  NIKKAJI: J327.457H J525.160E
